# bifunctional aconitate hydratase 2 and 2-methylisocitrate dehydratase (3-isopropylmalate dehydratase large subunit, leuC, UniProt B7VBP9)

Organism: Pseudomonas aeruginosa LESB58
EC: 4.2.1.33
Copies in the complex: 2

## Reactions catalysed
cis-2-Methylaconitate => Water + Methylisocitric acid

## Function
Catalyzes the isomerization between 2-isopropylmalate and 3-isopropylmalate, via the formation of 2-isopropylmaleate.